Recon3D flux-consistent model: Ubiquinone synthesis
Organism: Homo sapiens
18 reactions and 5 genes.

1. 3- (4-Hydroxyphenyl-)Lactate Formation, EC 1.1.1.222, 1.1.1.237
   H+ + NADH + 3-(4-Hydroxyphenyl)Pyruvate -> NAD+ + 3-(4-Hydroxyphenyl)Lactate  (mitochondrion)
   Evidence: PMID 11583838, 12232327
   Note: IT reaction involved in formation of 4-hydroxybenzoate from tyrosine.

2. 4-Hydroxycinnamate Formation, EC 4.2.1.-
   3-(4-Hydroxyphenyl)Lactate -> H2O + Trans-4-Coumarate  (mitochondrion)
   Evidence: PMID 11583838, 12232327
   Note: IT reaction involved in formation of 4-hydroxybenzoate from tyrosine.

3. P-Coumaroyl Coenzyme A Formation, EC 6.2.1.12
   CoA + ATP + Trans-4-Coumarate -> P-Coumaroyl Coenzyme A + AMP + Diphosphate  (mitochondrion)
   Evidence: PMID 11583838, 12232327
   Note: IT reaction involved in formation of 4-hydroxybenzoate from tyrosine. (EC 6.2.1.12) .

4. 4-Hydroxybenzoyl Coenzyme A Formation
   H2O + NAD+ + CoA + P-Coumaroyl Coenzyme A -> H+ + NADH + 4-Hydroxybenzoyl Coenzyme A + Acetyl Coenzyme A  (mitochondrion)
   Evidence: PMID 11583838, 12232327
   Note: IT reaction involved in formation of 4-hydroxybenzoate from tyrosine.

5. 4-Hydroxybenzoate Formation, EC 3.1.2.23
   H2O + 4-Hydroxybenzoyl Coenzyme A -> H+ + CoA + 4-Hydroxybenzoate  (mitochondrion)
   Evidence: PMID 11583838, 12232327
   Note: IT reaction involved in formation of 4-hydroxybenzoate from tyrosine.

6. Hydroxybenzoate Decaprenyltransferase, EC 2.5.1.39
   4-Hydroxybenzoate + All Trans Decaprenyl Diphosphate -> 3-Decaprenyl-4-Hydroxybenzoate + Diphosphate  (mitochondrion)
   Genes: COQ2
   Evidence: PMID 15153069, 1965190, 7380842
   Note: Used to make Ubiquinone-10 EC 2.5.1.- IT

7. Hydroxylation of 3-Decaprenyl-4-Hydroxybenzoate (NADH)
   Oxygen + H+ + NADH + 3-Decaprenyl-4-Hydroxybenzoate -> H2O + NAD+ + 3-Decaprenyl-4,5-Dihdydroxybenzoate  (mitochondrion)
   Evidence: PMID 11051212
   Note: Used to make Ubiquinone-10 enzyme has not been identified yet. IT

8. Dihydroxydecaprenylbenzoate Methyltransferase, EC 2.1.1.114
   3-Decaprenyl-4,5-Dihdydroxybenzoate + S-Adenosyl-L-Methionine -> H+ + S-Adenosyl-L-Homocysteine + 3-Decaprenyl-4-Hydroxy-5-Methoxybenzoate  (mitochondrion)
   Genes: COQ3
   Evidence: PMID 10777520, 1965190, 7380842
   Note: Used to make Ubiquinone-10 EC  2.1.1.114 IT

9. 3-Decaprenyl-4-Hydroxy-5-Methoxybenzoate Decarboxylation, EC 4.1.1
   H+ + 3-Decaprenyl-4-Hydroxy-5-Methoxybenzoate -> CO2 + 2-Decaprenyl-6-Methoxyphenol  (mitochondrion)
   Evidence: PMID 11051212, 7380842
   Note: enzyme has not been identified yet IT

10. Ubiquinone Biosynthesis Monooxgenase Coq6
   Oxygen + 2-Decaprenyl-6-Methoxyphenol -> H2O + 2-Decaprenyl-6-Methoxy-1,4-Benzoquinone  (mitochondrion)
   Genes: COQ6 or COQ6
   Evidence: PMID 11051212, 1965190, 7380842
   Note: _1.13.12.- IT

11. Ubiquinone Biosynthesis Methyltransferase Coq5
   S-Adenosyl-L-Methionine + 2-Decaprenyl-6-Methoxy-1,4-Benzoquinone -> H+ + S-Adenosyl-L-Homocysteine + 2-Decaprenyl-6-Methoxy-3-Methyl-1,4-Benzoquinone  (mitochondrion)
   Evidence: PMID 10777520, 1965190, 7380842

12. Ubiquinone Biosynthesis Coq7, EC 3.1.1.1
   Oxygen + H+ + NADPH + 2-Decaprenyl-6-Methoxy-3-Methyl-1,4-Benzoquinone -> H2O + NADP+ + 2-Decaprenyl-5-Hydroxy-6-Methoxy-3-Methyl-1,4-Benzoquinone  (mitochondrion)
   Genes: COQ7
   Evidence: PMID 11051212, 1965190, 7380842
   Note: _1.14.13.- IT

13. Methyltransferase Coq3
   S-Adenosyl-L-Methionine + 2-Decaprenyl-5-Hydroxy-6-Methoxy-3-Methyl-1,4-Benzoquinone -> H+ + S-Adenosyl-L-Homocysteine + Ubiquinone-10  (mitochondrion)
   Genes: COQ3
   Evidence: PMID 10777520, 11051212, 1965190, 7380842
   Note: _2.1.1.114 IT

14. HMR 6907, EC 1.14.13.-
   Oxygen + 3 H+ + NADPH + 2-Decaprenyl-6-Methoxyphenol -> H2O + NADP+ + 2-Methoxy-6-All Trans-Decaprenyl-2-Methoxy-1,4-Benzoquinol  (mitochondrion)
   Genes: COQ6

15. 2-Methoxy-6-Polyprenyl-1, 4-Benzoquinol Methylase, EC 2.1.1.201
   S-Adenosyl-L-Methionine + 2-Methoxy-6-All Trans-Decaprenyl-2-Methoxy-1,4-Benzoquinol -> H+ + S-Adenosyl-L-Homocysteine + 6-Methoxy-3-Methyl-2-All-Trans-Decaprenyl-1,4-Benzoquinol  (mitochondrion)
   Genes: COQ5

16. HMR 6909, EC 1.14.-.-
   Oxygen + H+ + NADPH + 6-Methoxy-3-Methyl-2-All-Trans-Decaprenyl-1,4-Benzoquinol -> H2O + NADP+ + 3-Demethylubiquinol-10  (mitochondrion)
   Genes: COQ7

17. 3-Demethylubiquinol 3-O-Methyltransferase, EC 2.1.1.64
   S-Adenosyl-L-Methionine + 3-Demethylubiquinol-10 -> 3 H+ + S-Adenosyl-L-Homocysteine + Ubiquinol-10  (mitochondrion)
   Genes: COQ3

18. Hydroxylation of 3-Decaprenyl-4-Hydroxybenzoate (NADPH)
   Oxygen + H+ + NADPH + 3-Decaprenyl-4-Hydroxybenzoate -> H2O + NADP+ + 3-Decaprenyl-4,5-Dihdydroxybenzoate  (mitochondrion)
   Evidence: PMID 11051212
   Note: Used to make Ubiquinone-10 enzyme has not been identified yet. IT